NALCN: pathway-derived functional interactions
Reactome functional interaction network. Organism: Homo sapiens.

NALCN is functionally linked, without direction, to [same complex] UNC79, UNC80.